Organism: Xenopus tropicalis

Ligands in cell-cell communication lists:
rspo1: listed by ConnectomeDB2025; inferred from the human pair; PMID 24349440
rspo2 (R-spondin-2): listed by ConnectomeDB2025; PMID 29769720

Receptor: znrf3
Protein name: E3 ubiquitin-protein ligase ZNRF3